Rosiglitazone
KEGG drug group DG00116

[Class]
Antidiabetic agent
DG01685  Insulin sensitizer
DG01795  PPAR gamma agonist
DG01683  Thiazolidinedione type PPAR agonist
DG02044  Hypoglycemic agent
DG01683  Thiazolidinedione type PPAR agonist

[Members]
D08491  Rosiglitazone (INN)
D00596  Rosiglitazone maleate (JAN/USP)

[Comment]
ATC code: A10BG02
